Relations of Homo sapiens TSPY1 in PhosphoSitePlus, through Pathway Commons

TSPY1 has its phosphorylation controlled by CSNK2A1 [PMID 16426576].